Etiology of IBD—Is It Still a Mystery?
Etiology of IBD—Is It Still a Mystery?. Anna Kofla-Dłubacz, et al. Int J Mol Sci. 2022 Oct;23(20):12445. PMC9604112, F1

Pathogenesis of inflammatory bowel diseases (IBDs). The dysbiosis of gut microbiota is a cause of exacerbation of the disease and determines the severity of the mucous inflammation. It causes the imbalance in the integrity of epithelium barrier and promotes infection of, i.e., C. jejuni, S. typhi, enteroadherent or serotypes enteroinvasive of E. coli (EIEC). By stimulating membrane Toll-like receptors (TLR) and intracellular NOD receptors (nucleotide-binding oligomerization domain proteins, NOD1, NOD2) in immune cells, including antigen-presenting ones (APCs), the cytokine pathway of the cellular immune response and tissue secondary remodeling is activated. The important role is played by Th17 lymphocytes derived from naive Th0 lymphocytes under control of IL23 and IL12. The cytokine mediated signal transmission through JAKSTAT pathway ultimately activates Th17 cells, which are the source of several pro-inflammatory cytokines: IL17A, IL17F, IL22, IL26, and the chemokine CCL20. In addition, the IL-10 affects the activity of Th17 lymphocytes inhibition which are donors of IL17, IL23, IL6. As well as the IL10 has the ability to inhibit the APCs by reducing the expression of major histocompatibility complex (MHC) and to control another level of adaptive immune answer. The IL17, IL23, IL6 and TGF-β, INF-γ are involved in the recruitment of neutrophils in inflamed tissue and in the activation of mesenchymal cells that play a major role in fibrosis in IBD.

Candidate Homo sapiens genes, from OCR of the figure and alias matching: APCS, APC, CCL20
